MRX12 (SGD:S000003763)
Organism: Saccharomyces cerevisiae S288C
Type: Gene Ontology causal activity model

Annotated activities:
- MRX12 has no recorded molecular function [GO_REF:0000015]
- MRX12 has no recorded biological process [GO_REF:0000015]
Other statements:
- MRX12 (located in mitochondrion) [PMID 24769239]